MNXR138245: 2 dehydro 3 deoxy D gluconate 5 dehydrogenase

Reaction: NADH (MNXM10) + 3-deoxy-D-glycero-2,5-hexodiulosonate (MNXM1709) + H(+) (MNXM1) = 2-dehydro-3-deoxy-D-gluconate (MNXM440) + NAD(+) (MNXM8)
Mass and charge balanced.
EC numbers: 1.1.1.125 (2-deoxy-D-gluconate 3-dehydrogenase); 1.1.1.127 (2-dehydro-3-deoxy-D-gluconate 5-dehydrogenase)

The same reaction in each source database:
- BiGG DKII (2 dehydro 3 deoxy D gluconate 5 dehydrogenase): 2-Dehydro-3-deoxy-D-gluconate + Nicotinamide adenine dinucleotide = H+ + Nicotinamide adenine dinucleotide - reduced + 4S  4 6 Dihydroxy 2 5 dioxohexanoate C6H7O6
- KEGG R01542 (2-dehydro-3-deoxy-D-gluconate:NAD+ 5-oxidoreductase): 2-Dehydro-3-deoxy-D-gluconate + NAD+ <=> (4S)-4,6-Dihydroxy-2,5-dioxohexanoate + NADH + H+
- MetaCyc 1.1.1.127-RXN: 2-dehydro-3-deoxy-D-gluconate + NAD+ <=> 3-deoxy-D-glycero-2,5-hexodiulosonate + NADH + H+
- Rhea 24232: 2-dehydro-3-deoxy-D-gluconate + NAD(+) = 3-deoxy-D-glycero-2,5-hexodiulosonate + NADH + H(+)
- ModelSEED rxn01124 (2-Dehydro-3-deoxy-D-gluconate:NAD+ 5-oxidoreductase; 2-dehydro-3-deoxy-D-gluconate 5-dehydrogenase; 2-dehydro-3-deoxy-D-gluconate:NAD+ 5-oxidoreductase; 2-deoxy-D-gluconate 3-dehydrogenase; 2-keto-3-deoxy-D-gluconate (3-deoxy-D-glycero-2,5-hexodiulosonic acid) dehydrogenase; 2-keto-3-deoxy-D-gluconate dehydrogenase; 2-keto-3-deoxygluconate (nicotinamide adenine dinucleotide (phosphate)) dehydrogenase; 2-keto-3-deoxygluconate 5-dehydrogenase; R01542): NAD + 2-keto-3-deoxygluconate = NADH + H+ + 2,5-Diketo-3-deoxy-D-gluconate
